IMP biosynthesis via de novo pathway in Shewanella piezotolerans (strain WP3 / JCM 13877)

Class: Purine metabolism

Sub-pathway: 5-amino-1-(5-phospho-D-ribosyl)imidazole from N(2)-formyl-N(1)-(5-phospho-D-ribosyl)glycinamide
Step 2 of 2: Phosphoribosylformylglycinamidine cyclo-ligase, gene purM (swp_1818), UniProt B8CN80, EC 6.3.3.1
  2-formamido-N(1)-(5-O-phospho-beta-D-ribosyl)acetamidine + ATP = 5-amino-1-(5-phospho-beta-D-ribosyl)imidazole + ADP + phosphate + H(+) [RHEA:23032]
  Location: Cytoplasm
  Evidence for the pathway: by sequence model

Sub-pathway: 5-amino-1-(5-phospho-D-ribosyl)imidazole-4-carboxamide from 5-amino-1-(5-phospho-D-ribosyl)imidazole-4-carboxylate
Step 1 of 2: Phosphoribosylaminoimidazole-succinocarboxamide synthase, gene purC (swp_3011), UniProt B8CR57, EC 6.3.2.6
  5-amino-1-(5-phospho-D-ribosyl)imidazole-4-carboxylate + L-aspartate + ATP = (2S)-2-[5-amino-1-(5-phospho-beta-D-ribosyl)imidazole-4-carboxamido]succinate + ADP + phosphate + 2 H(+) [RHEA:22628]
  Evidence for the pathway: by sequence model

Sub-pathway: 5-formamido-1-(5-phospho-D-ribosyl)imidazole-4-carboxamide from 5-amino-1-(5-phospho-D-ribosyl)imidazole-4-carboxamide (10-formyl THF route)
Step 1 of 1: Bifunctional purine biosynthesis protein PurH, gene purH (swp_4724), UniProt B8CTW4, EC 2.1.2.3, 3.5.4.10
  (6R)-10-formyltetrahydrofolate + 5-amino-1-(5-phospho-beta-D-ribosyl)imidazole-4-carboxamide = 5-formamido-1-(5-phospho-D-ribosyl)imidazole-4-carboxamide + (6S)-5,6,7,8-tetrahydrofolate [RHEA:22192]
  IMP + H2O = 5-formamido-1-(5-phospho-D-ribosyl)imidazole-4-carboxamide [RHEA:18445]
  Evidence for the pathway: by sequence model

Sub-pathway: IMP from 5-formamido-1-(5-phospho-D-ribosyl)imidazole-4-carboxamide
Step 1 of 1: Bifunctional purine biosynthesis protein PurH, gene purH (swp_4724), UniProt B8CTW4, EC 2.1.2.3, 3.5.4.10
  (6R)-10-formyltetrahydrofolate + 5-amino-1-(5-phospho-beta-D-ribosyl)imidazole-4-carboxamide = 5-formamido-1-(5-phospho-D-ribosyl)imidazole-4-carboxamide + (6S)-5,6,7,8-tetrahydrofolate [RHEA:22192]
  IMP + H2O = 5-formamido-1-(5-phospho-D-ribosyl)imidazole-4-carboxamide [RHEA:18445]
  Evidence for the pathway: by sequence model
